MNXR121406: reaction in the MetaNetX namespace

Reaction: (E)-4-hydroxyphenylacetaldehyde oxime + a reduced flavin + O2 = an oxidized flavin + (R)-4-hydroxymandelonitrile + 2 H2O
Not balanced or not checked.
Compounds:
- (E)-4-hydroxyphenylacetaldehyde oxime (MNXM725973; chebi:15666), C8H9NO2, charge 0, SMILES O/N=C/CC1=CC=C(O)C=C1
- a reduced flavin (MNXM728238; chebi:62787), C12H11N4O2*, charge 0, SMILES [*]N1C2=CC(C)=C(C)C=C2NC2=C1NC(=O)NC2=O
- O2 (MNXM735438; chebi:15379), O2, charge 0, SMILES O=O
- an oxidized flavin (MNXM729100; chebi:60531), C12H8N4O2*, charge -1, SMILES [*]N1C2=CC(C)=C(C)C=C2N=C2C(=O)[N-]C(=O)N=C21
- (R)-4-hydroxymandelonitrile (MNXM97276; metacycM:CPD-14590), C8H7NO2, charge 0, SMILES N#C[C@H](O)C1=CC=C(O)C=C1
- H2O (WATER; mnx:WATER), H2O, charge 0, SMILES [H]O[H]
EC numbers: 1.14.14

The same reaction in each source database:
- MetaCyc RXN-18101: (E)-(4-hydroxyphenyl)acetaldehyde oxime + dioxygen + a reduced [NADPH-hemoprotein reductase] => (R)-4-hydroxymandelonitrile + an oxidized [NADPH-hemoprotein reductase] + 2 H2O
